Dph5, Eef2 mouse PMID:35482014
GO-CAM causal activity model. Organism: Mus musculus.
Gene products: Dph5, Eef2

Activities:
1. activity of Dph5 [PMID 35482014]
   is causally upstream of or within cranial skeletal system development [PMID 35482014]

2. activity of Dph5 [PMID 35482014]
   is causally upstream of or within nervous system development [PMID 35482014]

3. activity of Dph5 [PMID 35482014]
   is causally upstream of or within in utero embryonic development [PMID 35482014]

4. protein binding, enabled by Dph5 [PMID 35482014]

5. protein binding, enabled by Eef2 [PMID 35482014]